3,6-dihydroxypicolinate (cpd46676) in ModelSEED biochemistry

formula C6H4NO4, charge -1, mass 154.102; SMILES O=C([O-])c1[nH]c(=O)ccc1O; InChIKey MTNSNDNZZWLYLO-UHFFFAOYSA-M

Synonyms: 3,6-dihydroxypyridine-2-carboxylate

MetaCyc CPD-22506

Formed in:
- NADH + O2 + H+ + 6-hydroxypicolinate => H2O + NAD + 3,6-dihydroxypicolinate (rxn59754)
Consumed in:
- H+ + 3,6-dihydroxypicolinate => CO2 + 2,5-Dihydroxypyridine (rxn58550)